EC 2.7.7.12: UDP-glucose--hexose-1-phosphate uridylyltransferase

Reaction catalysed:
- alpha-D-galactose 1-phosphate + UDP-alpha-D-glucose = alpha-D-glucose 1-phosphate + UDP-alpha-D-galactose
Other names: Gal-1-P uridylyltransferase; galactose-1-phosphate uridylyltransferase; hexose-1-phosphate uridylyltransferase; uridyl transferase; uridylyl removing enzyme
Class: Transferases (EC 2.-.-.-) > Transferring phosphorus-containing groups (EC 2.7.-.-) > Nucleotidyltransferases (EC 2.7.7.-)
Rhea reactions: alpha-D-galactose 1-phosphate + UDP-alpha-D-glucose = alpha-D-glucose 1-phosphate + UDP-alpha-D-galactose (RHEA:13989)
Cofactors recorded on its proteins: Zn(2+) (17)
Pathways recorded on its proteins:
- Carbohydrate metabolism; galactose metabolism (54)

Swiss-Prot proteins (54 in 52 organisms):
- Bacillus subtilis (strain 168): galT (P39575)
- Bifidobacterium longum subsp. longum (strain ATCC 15707 / DSM 20219 / JCM 1217 / NCTC 11818 / E194b): galT (E8MF11)
- Butyrivibrio fibrisolvens: galT (P45981)
- Caenorhabditis elegans: ZK1058.3 (Q27536)
- Caldanaerobacter subterraneus subsp. tengcongensis (strain DSM 15242 / JCM 11007 / NBRC 100824 / MB4) (Thermoanaerobacter tengcongensis): galT (Q8R8R6)
- Clostridium acetobutylicum (strain ATCC 824 / DSM 792 / JCM 1419 / IAM 19013 / LMG 5710 / NBRC 13948 / NRRL B-527 / VKM B-1787 / 2291 / W): galT (Q97EZ4)
- Clostridium perfringens (strain 13 / Type A): galT (Q8XKP8)
- Clostridium perfringens (strain ATCC 13124 / DSM 756 / JCM 1290 / NCIMB 6125 / NCTC 8237 / Type A): galT (Q0TQU4)
- Clostridium perfringens (strain SM101 / Type A): galT (Q0ST91)
- Cryptococcus deneoformans (strain B-3501A) (Cryptococcus neoformans var. neoformans serotype D): GAL7 (P0CN77)
- Cryptococcus deneoformans (strain JEC21 / ATCC MYA-565) (Cryptococcus neoformans var. neoformans serotype D): GAL7 (P0CN76)
- Drosophila melanogaster (Fruit fly): Galt (Q9VMA2)
- Enterococcus faecalis (strain ATCC 700802 / V583): galT (Q836N8)
- Escherichia coli (strain K12): galT (P09148)
- Fusobacterium nucleatum subsp. nucleatum (strain ATCC 25586 / DSM 15643 / BCRC 10681 / CIP 101130 / JCM 8532 / KCTC 2640 / LMG 13131 / VPI 4355): galT (Q8RHC9)
- Haemophilus influenzae (strain ATCC 51907 / DSM 11121 / KW20 / Rd): galT (P31764)
- Halalkalibacterium halodurans (strain ATCC BAA-125 / DSM 18197 / FERM 7344 / JCM 9153 / C-125) (Bacillus halodurans): galT (Q9KDV2)
- Homo sapiens (Human): GALT (P07902)
- Kluyveromyces lactis (strain ATCC 8585 / CBS 2359 / DSM 70799 / NBRC 1267 / NRRL Y-1140 / WM37) (Yeast) (Candida sphaerica): GAL7 (P09580)
- Lacticaseibacillus casei (Lactobacillus casei): galT (O84904)
- Lacticaseibacillus casei (strain BL23) (Lactobacillus casei): galT (B3W7I7)
- Lacticaseibacillus paracasei (strain ATCC 334 / BCRC 17002 / CCUG 31169 / CIP 107868 / KCTC 3260 / NRRL B-441) (Lactobacillus paracasei): galT (Q03BB6)
- Lactiplantibacillus plantarum (strain ATCC BAA-793 / NCIMB 8826 / WCFS1) (Lactobacillus plantarum): galT (Q88SF0)
- Lactobacillus helveticus (Lactobacillus suntoryeus): galT (Q00054)
- Lactococcus lactis subsp. cremoris (strain MG1363): galT (Q9S6S3)
- Lactococcus lactis subsp. cremoris (strain SK11): galT (Q02WH3)
- Lactococcus lactis subsp. lactis (strain IL1403) (Streptococcus lactis): galT (Q9CE63)
- Latilactobacillus sakei subsp. sakei (strain 23K) (Lactobacillus sakei subsp. sakei): galT (Q93MM1)
- Ligilactobacillus salivarius (strain UCC118) (Lactobacillus salivarius): galT (Q1WUZ2)
- Mus musculus (Mouse): Galt (Q03249)
- Neurospora crassa (strain ATCC 24698 / 74-OR23-1A / CBS 708.71 / DSM 1257 / FGSC 987): gal-7 (Q7RYE7)
- Pediococcus pentosaceus (strain ATCC 25745 / CCUG 21536 / LMG 10740 / 183-1w): galT (Q03HL3)
- Rattus norvegicus (Rat): Galt (P43424)
- Saccharomyces cerevisiae (strain ATCC 204508 / S288c) (Baker's yeast): GAL7 (P08431)
- Salmonella typhimurium (strain LT2 / SGSC1412 / ATCC 700720): galT (P22714)
- Schizosaccharomyces pombe (strain 972 / ATCC 24843) (Fission yeast): gal7 (Q9HDU5)
- Staphylococcus carnosus (strain TM300): galT (Q9RGR9)
- Staphylococcus saprophyticus subsp. saprophyticus (strain ATCC 15305 / DSM 20229 / NCIMB 8711 / NCTC 7292 / S-41): galT (Q49ZK0)
- Streptococcus mutans serotype c (strain ATCC 700610 / UA159): galT (P96994)
- Streptococcus pneumoniae (strain ATCC BAA-255 / R6): galT1 (Q8DNL8), galT2 (Q8DNK8)
- Streptococcus pneumoniae (strain CGSP14): galT (B2ISV1)
- Streptococcus pneumoniae (strain Hungary19A-6): galT (B1I863)
- Streptococcus pneumoniae (strain P1031): galT (C1CMG3)
- Streptococcus pneumoniae serotype 19F (strain G54): galT (B5E1W4)
- Streptococcus pneumoniae serotype 4 (strain ATCC BAA-334 / TIGR4): galT1 (Q97P15), galT2 (Q97NZ7)
- Streptococcus salivarius: galT (Q8VS92)
- Streptococcus thermophilus: galT (Q9ZB09)
- Streptococcus thermophilus (strain ATCC BAA-250 / LMG 18311): galT (Q5M3K1)
- Streptococcus thermophilus (strain CNRZ 1066): galT (Q5LYY8)
- Streptomyces lividans: galT (P13212)
- Thermotoga maritima (strain ATCC 43589 / DSM 3109 / JCM 10099 / NBRC 100826 / MSB8): galT (O33836)
- Trichoderma reesei (Filamentous fungus) (Hypocrea jecorina): gal7 (Q96UI1)
